Mitogen-activated protein kinase kinase kinase 1 with phosphate (Mitogen-activated protein kinase kinase kinase 1, MAP3K1, UniProt Q13233)

Organism: Homo sapiens
Cofactors: Phosphate, Magnesium
EC: 2.7.11.25

Function:
Component of a protein kinase signal transduction cascade. Activates the ERK and JNK kinase pathways by phosphorylation of MAP2K1 and MAP2K4. Activates CHUK and IKBKB, the central protein kinases of the NF-kappa-B pathway

Regulation:
Ras-related C3 botulinum toxin substrate 1 activates (+) Mitogen-activated protein kinase kinase kinase 1 with phosphate
Caspase-7 activates (+) Mitogen-activated protein kinase kinase kinase 1 with phosphate
PAK1, PAK2 complex activates (+) Mitogen-activated protein kinase kinase kinase 1 with phosphate
Mitogen-activated protein kinase kinase kinase 1 with phosphate activates (+) Dual specificity mitogen-activated protein kinase kinase 4 + Phosphate